Organism: Escherichia coli (strain SMS-3-5 / SECEC)

Member: Glutarate 2-hydroxylase, gene glaH (EcSMS35_2779), UniProt B1LPD2, EC 1.14.11.64
  glutarate + 2-oxoglutarate + O2 => (S)-2-hydroxyglutarate + succinate + CO2 [RHEA:13821]
  Cofactors: Fe(2+)
  Evidence for the pathway: by sequence model
Member: Gamma-aminobutyraldehyde dehydrogenase, gene patD (EcSMS35_1729), UniProt B1LFH3, EC 1.2.1.19, 1.2.1.-
  4-aminobutanal + NAD(+) + H2O => 4-aminobutanoate + NADH + 2 H(+) [RHEA:19105]
  5-aminopentanal + NAD(+) + H2O => 5-aminopentanoate + NADH + 2 H(+) [RHEA:61632]
  Function: Catalyzes the oxidation 4-aminobutanal (gamma-aminobutyraldehyde) to 4-aminobutanoate (gamma-aminobutyrate or GABA). This is the second step in one of two pathways for putrescine degradation, where putrescine is converted into 4-aminobutanoate via 4-aminobutanal. Also functions as a 5-aminopentanal dehydrogenase in a a L-lysine degradation pathway to succinate that proceeds via cadaverine, glutarate and L-2-hydroxyglutarate.
  Evidence for the pathway: by sequence model

Pathway: Amino-acid degradation in Escherichia coli (strain SMS-3-5 / SECEC).
